glyceraldehyde-3-phosphate dehydrogenase [NAD(P)+]
KEGG ortholog K18978
Symbol: gapN
EC: 1.2.1.90

Reactions catalysed
* D-Glyceraldehyde 3-phosphate + NADP+ + H2O <=> 3-Phospho-D-glycerate + NADPH + H+ (R01058)
* D-Glyceraldehyde 3-phosphate + NAD+ + H2O <=> 3-Phospho-D-glycerate + NADH + H+ (R10860)

Pathways
* Glycolysis / Gluconeogenesis (map00010)
* Pentose phosphate pathway (map00030)
* Metabolic pathways (map01100)
* Microbial metabolism in diverse environments (map01120)
* Carbon metabolism (map01200)

Modules
* Semi-phosphorylative Entner-Doudoroff pathway, gluconate/galactonate => glycerate-3P (M00633)

Functional classification
* Enzymes > 1. Oxidoreductases > 1.2  Acting on the aldehyde or oxo group of donors > 1.2.1  With NAD+ or NADP+ as acceptor > 1.2.1.90  glyceraldehyde-3-phosphate dehydrogenase [NAD(P)+]

Cross-references
* COG: COG1012

References
* Brunner NA et al. NAD+-dependent glyceraldehyde-3-phosphate dehydrogenase from Thermoproteus tenax. The first identified archaeal member of the aldehyde dehydrogenase superfamily is a glycolytic enzyme with unusual regulatory properties. J Biol Chem 273:6149-56 (1998) PMID:9497334
